Ortholog: Chlorovirus holliday junction branch migration helicase
KEGG ortholog K26918

Functional classification
* KEGG Orthology (KO) > Not Included in Pathway or Brite > Unclassified: genetic information processing > Viral proteins
